Curated chemical-gene interactions, Comparative Toxicogenomics Database
Organism: Cavia porcellus

Interactions in context:
- the compound inhibits the reaction [Tetrachlorodibenzodioxin results in increased activity of AHR protein] (PMID 12644593)

Compound: Benzoflavones (MeSH D001571)
